Enzyme: GSK3B (glycogen synthase kinase 3 beta)
Organism: Homo sapiens
Source: iPTMnet

Substrates (phosphorylation sites) (98):
- ESR1 (estrogen receptor 1): S118 (RLIMS-P); S102 (SIGNOR); S104 (SIGNOR); S106 (SIGNOR); S118 (SIGNOR); PMID 17609434, 16076840
- PRKCE (protein kinase C epsilon): S346 (SIGNOR); PMID 18604201
- BORA (BORA aurora kinase A activator): S274 (SIGNOR); S278 (SIGNOR); PMID 23442801
- UNG (uracil DNA glycosylase): S64 (SIGNOR); T60 (SIGNOR); PMID 27875297
- JUN (Jun proto-oncogene, AP-1 transcription factor subunit): S243 (SIGNOR); T239 (SIGNOR); PMID 16023596
- PSEN1 (presenilin 1): S353 (HPRD); S357 (HPRD); S353 (SIGNOR); S357 (SIGNOR); PMID 11104755, 17360711
- MITF (melanocyte inducing transcription factor): S292 (HPRD); S399 (HPRD); S398 (HPRD); S383 (HPRD); S298 (HPRD); PMID 10587587
- AKAP11 (A-kinase anchoring protein 11): T1136 (SIGNOR); PMID 26088133
- NR3C1 (nuclear receptor subfamily 3 group C member 1): S404 (SIGNOR); PMID 18838540
- NACA (nascent polypeptide associated complex subunit alpha): T2022 (SIGNOR); PMID 15005626
- KDM1A (lysine demethylase 1A): S683 (RLIMS-P); PMID 27501329
- CDKN1A (cyclin dependent kinase inhibitor 1A): S114 (SIGNOR); PMID 17283049
- HDAC4 (histone deacetylase 4): S298 (SIGNOR); S302 (SIGNOR); PMID 21118993
- CAP1 (cyclase associated actin cytoskeleton regulatory protein 1): S308 (SIGNOR); S310 (SIGNOR); PMID 30123351
- PTEN (phosphatase and tensin homolog): T366 (SIGNOR); PMID 16107342
- AXIN1 (axin 1): S614 (HPRD); S486 (neXtProt); T481 (neXtProt); S486 (SIGNOR); T481 (SIGNOR); PMID 10581160
- MCL1 (MCL1 apoptosis regulator, BCL2 family member): S159 (HPRD); T163 (HPRD); S159 (SIGNOR); PMID 16543145
- GSK3B (glycogen synthase kinase 3 beta): S9 (RLIMS-P); Y216 (RLIMS-P); Y216 (SIGNOR); PMID 18793648, 24444018, 26648536, 14570592, 20331603
- IL17RA (interleukin 17 receptor A): T780 (RLIMS-P); PMID 26871944
- DPYSL2 (dihydropyrimidinase like 2): T514 (HPRD); S518 (RLIMS-P); T514 (RLIMS-P); T509 (SIGNOR); T514 (SIGNOR); PMID 15652488, 16964243, 18491316, 18669648, 19413330, 19651622, 15483118, 25040932
- CCND3 (cyclin D3): T283 (SIGNOR); PMID 16331257
- ZNF322 (zinc finger protein 322): S391 (SIGNOR); PMID 28581525
- ZNF281 (zinc finger protein 281): S638 (SIGNOR); PMID 29179460
- CCNE1 (cyclin E1): T395 (HPRD); T395 (SIGNOR); T77 (SIGNOR); PMID 14536078, 18691976, 8861947
- KAT5 (lysine acetyltransferase 5): S86 (SIGNOR); PMID 21658600
- HDAC6 (histone deacetylase 6): S22 (RLIMS-P); PMID 20520769
- CTNND2 (catenin delta 2): T1056 (neXtProt); PMID 19706605
- CDC25A (cell division cycle 25A): S76 (SIGNOR); PMID 20348946
- ATXN3 (ataxin 3): S256 (SIGNOR); PMID 17434145
- LRP6 (LDL receptor related protein 6): S1490 (HPRD); S1607 (HPRD); T1572 (HPRD); S1490 (SIGNOR); PMID 16365045, 16341017
- DPYSL5 (dihydropyrimidinase like 5): T516 (SIGNOR); PMID 25040932
- HSF1 (heat shock transcription factor 1): S303 (SIGNOR); PMID 8940068
- PAX3 (paired box 3): S201 (RLIMS-P); PMID 23058914
- TP53 (tumor protein p53): S33 (HPRD); S33 (SIGNOR); PMID 11483158, 12064478
- GPHN (gephyrin): S270 (SIGNOR); PMID 23408424
- ROR2 (ROR family WNT receptor 2): S864 (SIGNOR); PMID 21078818
- CABYR (calcium binding tyrosine phosphorylation regulated): S155 (HPRD); T151 (HPRD); S137 (HPRD); T133 (HPRD); S57 (HPRD); T53 (HPRD); S155 (neXtProt); T151 (neXtProt); PMID 15752768
- MYC (MYC proto-oncogene, bHLH transcription factor): T73 (HPRD); PMID 18669648, 19651622, 20068231, 2663470
- FOXO1 (forkhead box O1): S325 (HPRD); PMID 11980723
- DCX (doublecortin): S332 (SIGNOR); PMID 21159948
- BCL2L12 (BCL2 like 12): S156 (SIGNOR); PMID 22262180
- CTNNB1 (catenin beta 1): S33 (HPRD); S37 (HPRD); T41 (HPRD); S33 (RLIMS-P); S37 (RLIMS-P); T41 (RLIMS-P); S33 (SIGNOR); S37 (SIGNOR); T41 (SIGNOR); PMID 11818547, 12000790, 12114015, 12051714, 11967263, 19293931, 11955436, 16293724, 19303846, 23151663
- RELA (RELA proto-oncogene, NF-kB subunit): S468 (SIGNOR); PMID 16407239, 17183360
- EIF4EBP1 (eukaryotic translation initiation factor 4E binding protein 1): T37 (SIGNOR); T46 (SIGNOR); PMID 18701453, 23584478
- CREB1 (cAMP responsive element binding protein 1): S129 (HPRD); S115 (HPRD); PMID 12162494
- CEBPB (CCAAT enhancer binding protein beta): S231 (SIGNOR); T226 (SIGNOR); PMID 17601773, 22369944
- SIK1 (salt inducible kinase 1): T182 (RLIMS-P); PMID 18348280
- MYOCD (myocardin): S451 (HPRD); S455 (HPRD); S459 (HPRD); S626 (HPRD); S630 (HPRD); S634 (HPRD); S451 (SIGNOR); S455 (SIGNOR); S459 (SIGNOR); S463 (SIGNOR); S626 (SIGNOR); S630 (SIGNOR); S634 (SIGNOR); S638 (SIGNOR); PMID 16141410
- CDH1 (cadherin 1): S847 (HPRD); PMID 10671552
- CRMP1 (collapsin response mediator protein 1): S518 (SIGNOR); T509 (SIGNOR); T514 (SIGNOR); PMID 16611631
- GLI2 (GLI family zinc finger 2): S820 (SIGNOR); S832 (SIGNOR); S863 (SIGNOR); PMID 16611981
- H1-5 (H1.5 linker histone, cluster member): T11 (SIGNOR); PMID 19136008
- EIF2B5 (eukaryotic translation initiation factor 2B subunit epsilon): S535 (HPRD); S540 (HPRD); S544 (HPRD); S540 (SIGNOR); PMID 12133000, 11500362, 9468292, 15302935, 18088087, 18452278, 18669648, 18691976, 18707149, 19007248, 19413330, 19651622 and 4 more
- KLF5 (KLF transcription factor 5): S303 (SIGNOR); PMID 24398687
- FBXO4 (F-box protein 4): S12 (SIGNOR); PMID 21242966
- BICD1 (BICD cargo adaptor 1): S585 (HPRD); T597 (HPRD); S585 (SIGNOR); T597 (SIGNOR); PMID 17139249
- SP1 (Sp1 transcription factor): S728 (RLIMS-P); S732 (RLIMS-P); PMID 19372209
- APP (amyloid beta precursor protein): T743 (HPRD); T668 (HPRD); T724 (HPRD); PMID 10936190, 15178331, 8764598
- CCND2 (cyclin D2): T280 (SIGNOR); PMID 17486076
- NOTCH2 (notch receptor 2): S2070 (HPRD); S2093 (HPRD); T2068 (HPRD); T2074 (HPRD); S2070 (SIGNOR); S2093 (SIGNOR); T2068 (SIGNOR); T2074 (SIGNOR); PMID 15302935, 18669648, 20068231, 12794074
- CAMKK2 (calcium/calmodulin dependent protein kinase kinase 2): S129 (SIGNOR); S133 (SIGNOR); S137 (SIGNOR); PMID 22778263
- MAPT (microtubule associated protein tau): S126 (HPRD); S137 (HPRD); S140 (HPRD); S141 (HPRD); S144 (HPRD); S150 (HPRD); S204 (HPRD); S307 (HPRD); S311 (HPRD); S315 (HPRD); S324 (HPRD); T123 (HPRD); T147 (HPRD); T154 (HPRD); T159 (HPRD); T173 (HPRD); S338 (HPRD); S342 (HPRD); S346 (HPRD); S195 (HPRD); S198 (HPRD); S199 (HPRD); S202 (HPRD); S208 (HPRD); S262 (HPRD); S396 (HPRD); S400 (HPRD); S404 (HPRD); S413 (HPRD); T181 (HPRD); T205 (HPRD); T212 (HPRD); T217 (HPRD); T231 (HPRD); T548 (neXtProt); S396 (RLIMS-P); S400 (RLIMS-P); S396 (SIGNOR); S400 (SIGNOR); S512 (SIGNOR); S515 (SIGNOR); S516 (SIGNOR); S519 (SIGNOR); S531 (SIGNOR); S579 (SIGNOR); S713 (SIGNOR); S717 (SIGNOR); S721 (SIGNOR); T498 (SIGNOR); T522 (SIGNOR); T529 (SIGNOR); T534 (SIGNOR); T548 (SIGNOR); PMID 12387894, 9771888, 11181841, 7566346, 9832145, 19413330, 9565682, 12226093, 1330687, 19415658, 9199504, 11311121 and 19 more
- SPAG5 (sperm associated antigen 5): S974 (SIGNOR); T111 (SIGNOR); T937 (SIGNOR); T978 (SIGNOR); PMID 18055457
- SNCAIP (synuclein alpha interacting protein): S556 (SIGNOR); PMID 16174773
- BAX (BCL2 associated X, apoptosis regulator): S163 (SIGNOR); PMID 15525785
- APC (APC regulator of Wnt signaling pathway): S1501 (HPRD); S1503 (HPRD); PMID 15327768
- TCAP (titin-cap): S157 (SIGNOR); PMID 32937135
- ACLY (ATP citrate lyase): S451 (HPRD); T447 (HPRD); PMID 10653665, 20058876
- EZH2 (enhancer of zeste 2 polycomb repressive complex 2 subunit): S363 (RLIMS-P); T367 (RLIMS-P); PMID 27494834
- CEBPA (CCAAT enhancer binding protein alpha): T226 (HPRD); T230 (HPRD); PMID 10567568
- FBXL21P (F-box and leucine rich repeat protein 21, pseudogene): T33 (SIGNOR); PMID 32937135
- CCND1 (cyclin D1): T286 (HPRD); T286 (neXtProt); T288 (RLIMS-P); T286 (SIGNOR); PMID 10910956, 9832503, 17046823, 16504004, 23552696
- CIITA (class II major histocompatibility complex transactivator): S373 (SIGNOR); PMID 17991736
- CREM (cAMP responsive element modulator): S83 (HPRD); PMID 8404858
- NR1D1 (nuclear receptor subfamily 1 group D member 1): S55 (SIGNOR); S59 (SIGNOR); PMID 16484495
- CTNND1 (catenin delta 1): S252 (HPRD); T310 (HPRD); PMID 12885254, 18212344, 20166139
- NDRG1 (N-myc downstream regulated 1): S342 (neXtProt); S352 (neXtProt); S362 (neXtProt); PMID 15461589
- RCAN1 (regulator of calcineurin 1): S163 (HPRD); S108 (HPRD); S28 (HPRD); PMID 12063245, 19651622, 20068231
- PPP1R2 (protein phosphatase 1 regulatory inhibitor subunit 2): T73 (HPRD); PMID 11320080, 12761178
- HNRNPD (heterogeneous nuclear ribonucleoprotein D): S83 (HPRD); S83 (SIGNOR); PMID 11903055, 12819195, 17287340, 18212344, 18452278, 18669648, 18691976, 19413330, 19415658, 19651622, 20068230, 20068231 and 1 more
- MARK2 (microtubule affinity regulating kinase 2): S212 (neXtProt); PMID 16257959, 18424437
- PPIF (peptidylprolyl isomerase F): S191 (SIGNOR); PMID 32814770
- RBM38 (RNA binding motif protein 38): S195 (SIGNOR); PMID 24142875
- NEFH (neurofilament heavy chain): S503 (SIGNOR); PMID 12130654
- SNAI1 (snail family transcriptional repressor 1): S92 (neXtProt); S96 (neXtProt); S100 (SIGNOR); S104 (SIGNOR); S107 (SIGNOR); S111 (SIGNOR); S115 (SIGNOR); S119 (SIGNOR); S96 (SIGNOR); PMID 15448698, 20305697
- MAFA (MAF bZIP transcription factor A): S49 (SIGNOR); S61 (SIGNOR); T53 (SIGNOR); T57 (SIGNOR); PMID 18042454
- SMAD3 (SMAD family member 3): T66 (SIGNOR); PMID 18172167
- MUC1 (mucin 1, cell surface associated): S236 (HPRD); S227 (HPRD); S245 (HPRD); S1227 (neXtProt); PMID 9819408
- PHLPP1 (PH domain and leucine rich repeat protein phosphatase 1): S1359 (SIGNOR); PMID 19797085
- BMAL1 (basic helix-loop-helix ARNT like 1): S17 (SIGNOR); T21 (SIGNOR); PMID 20049328
- SREBF1 (sterol regulatory element binding transcription factor 1): S430 (SIGNOR); S434 (SIGNOR); T426 (SIGNOR); PMID 16825193, 19126544
- GYS1 (glycogen synthase 1): S641 (HPRD); S645 (HPRD); S649 (HPRD); S653 (HPRD); S641 (neXtProt); S645 (neXtProt); S641 (SIGNOR); PMID 11427888, 18669648, 6772446, 18691976, 19664994, 19651622, 2117608, 15791206, 14593110
- SFPQ (splicing factor proline and glutamine rich): T687 (SIGNOR); PMID 20932480
- MACF1 (microtubule actin crosslinking factor 1): S7222 (SIGNOR); S7230 (SIGNOR); S7234 (SIGNOR); S7310 (SIGNOR); S7314 (SIGNOR); S7318 (SIGNOR); S7322 (SIGNOR); S7326 (SIGNOR); S7330 (SIGNOR); PMID 21295697
- NFKB1 (nuclear factor kappa B subunit 1): S900 (HPRD); S904 (HPRD); S908 (HPRD); PMID 11425860, 18669648
- MNX1 (motor neuron and pancreas homeobox 1): S77 (SIGNOR); S79 (SIGNOR); PMID 24425879
- PRLR (prolactin receptor): S349 (RLIMS-P); PMID 18316598
- NFE2L1 (NFE2 like bZIP transcription factor 1): S379 (SIGNOR); PMID 23623971
